Text mining of the figure suggests these Homo sapiens genes: IFNAR1, RIPK1, RIPK3, MLKL, CGAS, TNF
Text mining of the figure suggests these Mus musculus genes: Ifnar1, Ripk1, Ripk3, Mlkl, Cgas, Tnf

Caption: Activation of necroptosis by cGAS–STING signalling. Initiation of necroptosis by cGAS–STING signalling. Activation of the cGAS–STING pathway by mitochondrial DNA results in the production of IFN and TNF. The binding of IFN to IFNAR1 and TNF to TNFR1 results in RIPK1–RIPK3 activation when caspase-8 is inhibited. RIPK1–RIPK3 activate MLKL to execute necroptosis. Moreover, IFN upregulates RIPK3 and MLKL expression
Paper: Emerging role of STING signalling in CNS injury: inflammation, autophagy, necroptosis, ferroptosis and pyroptosis. Xinli Hu, et al. J Neuroinflammation. 2022;19:242. PMC9531511, F3
Pathway figure: Emerging role of STING signalling in CNS injury: inflammation, autophagy, necroptosis, ferroptosis and pyroptosis
